PpGpp biosynthesis: steps and enzymes across species

Class: Purine metabolism. Curated in 103 organisms.

Sub-pathway: ppGpp from GDP
Step 1 of 1:
- Guanosine-3',5'-bis(diphosphate) 3'-pyrophosphohydrolase (EC 3.1.7.2), 7 proteins: guanosine 3',5'-bis(diphosphate) + H2O = GDP + diphosphate + H(+)
- Probable guanosine-3',5'-bis(diphosphate) 3'-pyrophosphohydrolase (EC 3.1.7.2), 3 proteins: guanosine 3',5'-bis(diphosphate) + H2O = GDP + diphosphate + H(+)
- Bifunctional (p)ppGpp synthase/hydrolase RelA (EC 2.7.6.5, 3.1.7.2), 3 proteins: guanosine 3',5'-bis(diphosphate) + H2O = GDP + diphosphate + H(+); GTP + ATP = guanosine 3'-diphosphate 5'-triphosphate + AMP
- Bifunctional (p)ppGpp synthase/hydrolase SpoT (EC 2.7.6.5, 3.1.7.2), 1 protein: GTP + ATP = guanosine 3'-diphosphate 5'-triphosphate + AMP; guanosine 3',5'-bis(diphosphate) + H2O = GDP + diphosphate + H(+)

Sub-pathway: ppGpp from GTP
Step 1 of 2:
- GTP pyrophosphokinase (EC 2.7.6.5), 19 proteins: GTP + ATP = guanosine 3'-diphosphate 5'-triphosphate + AMP
- Bifunctional (p)ppGpp synthase/hydrolase RelA (EC 2.7.6.5, 3.1.7.2), 3 proteins: guanosine 3',5'-bis(diphosphate) + H2O = GDP + diphosphate + H(+); GTP + ATP = guanosine 3'-diphosphate 5'-triphosphate + AMP
- Probable GTP pyrophosphokinase (EC 2.7.6.5), 2 proteins: GTP + ATP = guanosine 3'-diphosphate 5'-triphosphate + AMP
- Bifunctional (p)ppGpp synthase/hydrolase SpoT (EC 2.7.6.5, 3.1.7.2), 1 protein: GTP + ATP = guanosine 3'-diphosphate 5'-triphosphate + AMP; guanosine 3',5'-bis(diphosphate) + H2O = GDP + diphosphate + H(+)
- GTP pyrophosphokinase YjbM (EC 2.7.6.5), 1 protein: GTP + ATP = guanosine 3'-diphosphate 5'-triphosphate + AMP; GDP + ATP = guanosine 3',5'-bis(diphosphate) + AMP
- GTP pyrophosphokinase YwaC (EC 2.7.6.5), 1 protein: GTP + ATP = guanosine 3'-diphosphate 5'-triphosphate + AMP
Step 2 of 2:
- Guanosine-5'-triphosphate,3'-diphosphate pyrophosphatase (EC 3.6.1.40), 77 proteins: guanosine 3'-diphosphate 5'-triphosphate + H2O = guanosine 3',5'-bis(diphosphate) + phosphate + H(+)
